# Megalomicin A <=> Megalomicin C2
KEGG reaction R06505

Equation
Megalomicin A <=> Megalomicin C2

Compounds
- Megalomicin A (C11985, C44H80N2O15)
- Megalomicin C2 (C11988, C49H86N2O17)

Substrate-product pairs
- Megalomicin A / Megalomicin C2 (RC01530)

Pathways
- Biosynthesis of 12-, 14- and 16-membered macrolides (map00522)
- Biosynthesis of secondary metabolites (map01110)

Orthologs
- mycarose O-acyltransferase (megY, K15999)

Comment
- mycarose O-acyltransferase,MegY
